# GluK3 glutamate ionotropic kainate-type receptor complex
Organism: Rattus norvegicus
Complex Portal accession: CPX-8611
Also called: Glutamate receptor 7 complex (GluR7); KAR receptor complex; GRIK3 receptor complex; GluK3 receptor complex
Assembly: Homotetramer

An ionotropic glutamate receptor which localizes either post-synaptically to drive synaptic depolarization or pre-synaptically to regulate neurotransmitter release. Belonging to the kainate-type glutamate receptors (KARs) sub-family, GluKs are ligand-gated cation channels activated by the neurotransmitter l-glutamate. GluKs play complex roles in neural development and CNS function.

Properties: GluKs are modular in structure, where a receptor is comprised of an extracellular N-terminal domain (NTD), a ligand-binding domain (LBD), three transmembrane domains (TMDs), a re-entrant P loop, and an intracellular C-terminal domain, which together form the central ion channel. GluKs are able to co-assemble to generate functionally diverse receptors with a range of biophysical properties. GluKs form tetrameric cation conductive channels that become activated by glutamate released presynaptically. GluK3 binding to L-glutamate results in a conformational change which leads to the opening of the cation channel. This causes the conversion of a chemical signal into an electrical impulse and an influx of calcium and sodium ions, leading to membrane depolarization. The receptor then desensitizes rapidly and enters a transient inactive state, characterized by the presence of the bound agonist.

Gene Ontology: kainate selective glutamate receptor activity (GO:0015277); glutamate receptor signaling pathway (GO:0007215); glutamate binding (GO:0016595); kainate selective glutamate receptor complex (GO:0032983); glutamatergic synapse (GO:0098978)

Components:
Grik3 (Glutamate receptor ionotropic, kainate 3, UniProt P42264), 4 copies

PDB structures: 3U93, 3S9E, 6JFZ
EMDB maps: EMD-9822
Evidence: physical interaction evidence used in manual assertion (ECO:0000353); intact:EBI-48421038
References: PMID 22425692, PMID 21907808, PMID 31311973